TRM12 (SGD:S000004464)
GO-CAM causal activity model. Organism: Saccharomyces cerevisiae S288C.

Annotated activities:
- TRM12 has S-adenosylmethionine-dependent methyltransferase activity [PMID 16005430]
- TRM12 acts in tRNA methylation [PMID 16005430]
- TRM12 acts in wybutosine biosynthetic process [PMID 17150819]
- TRM12 has transferase activity, transferring alkyl or aryl (other than methyl) groups [PMID 16642040]
Other statements:
- TRM12 (located in cytoplasm) [PMID 14562095]